(R)-lactic acid (Homo sapiens): relations recorded in HumanCyc
Pathway Commons derived these pairs by rule from the database's reactions. Any PMIDs belong to those reactions, and may not test the pair.

(R)-lactic acid is produced from (R)-lactate.
(R)-lactic acid is used to produce (S)-lactic acid.